3 reactions in ModelSEED biochemistry, ordered through shared intermediates.

1. S-Adenosyl-L-methionine + I- <=> S-Adenosyl-homocysteine + Methyl iodide
  S-adenosylmethionine:iodide methyltransferase, rxn16364; EC 2.1.1.165
2. S-Adenosyl-L-methionine + Cl- <=> S-Adenosyl-homocysteine + Methyl chloride
  RXN-11267.c, rxn21591; EC 2.1.1.165
3. S-Adenosyl-L-methionine + HBr <=> S-Adenosyl-homocysteine + Methyl bromide
  RXN-11268.c, rxn21592; EC 2.1.1.165

Name of this MetaCyc pathway: methylhalides biosynthesis (plants)
Classes: Other Biosynthesis